# Aldehyde oxidase (AOX1, UniProt Q06278)

Organism: Homo sapiens
Cofactors: FAD, Molybdopterin, 2Fe-2S
EC: 1.2.3.1; 1.17.3.-

## Reactions catalysed
Pyridoxal + Oxygen + Water => 4-Pyridoxic acid + Hydrogen peroxide
5-Hydroxyindoleacetaldehyde + Oxygen + Water => 5-Hydroxyindoleacetic acid + Hydrogen peroxide
1-Methylnicotinamide + Oxygen + Water => N1-Methyl-2-pyridone-5-carboxamide + Hydrogen peroxide
(S)-Methylmalonic acid semialdehyde + Water + Oxygen => Methylmalonic acid + Hydrogen peroxide
1-Methylnicotinamide + Water + Oxygen => N1-Methyl-4-pyridone-3-carboxamide + Hydrogen peroxide
Mercaptopurine => 8-Hydroxythioguanine
Citalopram aldehyde + Water + Oxygen => Citalopram propionic acid + Hydrogen peroxide
Nicotine imine + Water + Oxygen => Cotinine + Hydrogen peroxide + Hydrogen Ion

## Reactions it takes part in
Deoxyribonucleic acid (DNA) => Aldehyde oxidase